pectin degradation locus of Prevotella sp. PINT (PUL0615)

Experimentally studied polysaccharide utilization locus (dbCAN-PUL).
Substrate: pectin
Direction: degradation
Organism: Prevotella sp. PINT
Genome: JABKKG010000004.1, 347323-358632
Loci: HPS57_07910-HPS57_07935
Evidence: RNA-Seq
PMID: 33113351
CAZyme families: GH28
Paper: Distinct Polysaccharide Utilization Determines Interspecies Competition between Intestinal Prevotella spp. 33113351, Cell Host Microbe. 2020 Dec 9;28(6):838-852.e6. doi: 10.1016/j.chom.2020.09.012. Epub 2020 Oct 27.

Prevotella spp. are a dominant bacterial genus within the human gut. Multiple Prevotella spp. co-exist in some individuals, particularly those consuming plant-based diets. Additionally, Prevotella spp. exhibit variability in the utilization of diverse complex carbohydrates. To investigate the relationship between Prevotella competition and diet, we isolated Prevotella species from the mouse gut, analyzed their genomes and transcriptomes in vivo, and performed competition experiments between species in mice. Diverse dominant Prevotella species compete for similar metabolic niches in vivo, which is linked to the upregulation of specific polysaccharide utilization loci (PULs). Complex plant-derived polysaccharides are required for Prevotella spp. expansion, with arabinoxylans having a prominent impact on species abundance. The most dominant Prevotella species encodes a specific tandem-repeat trsusC/D PUL that enables arabinoxylan utilization and is conserved in human Prevotella copri strains, particularly among those consuming a vegan diet. These findings suggest that efficient (arabino)xylan-utilization is a factor contributing to Prevotella dominance.

Genes in order:

HPS57_07910, 1-1956 (-): RagB/SusD family nutrient uptake outer membrane protein
HPS57_07915, 1981-5139 (-): transporter, TC 1.B.14.6.1
HPS57_07920 (pckA), 5515-7116 (-): phosphoenolpyruvate carboxykinase (ATP)
HPS57_07925 (upp), 7344-8003 (+): signal transduction protein, Pribosyltran
HPS57_07930, 8236-9636 (-): transporter, TC 2.A.66.1.28
HPS57_07935, 9952-11310 (-): CAZyme, GH28
HPS57_07940, 11310-11310 (-): 2-oxoacid:ferredoxin oxidoreductase subunit beta